EC 4.2.1.1: carbonic anhydrase (BRENDA) (part 15 of 30)
Reaction: H2CO3 = CO2 + H2O

Li, Y.; Wang, H.; Oosterwijk, E.; Tu, C.; Shiverick, K.T.; Silverman, D.N.; Frost, S.C. Expression and activity of carbonic anhydrase IX is associated with metabolic dysfunction in MDA-MB-231 breast cancer cells (2009), Cancer Invest., 27, 613-623.
Organisms: Homo sapiens
Substrates and products: CO2 + H2O <=> H2CO3
Function: malfunction (isozyme CAIX expression and activity is associated with metabolic dysfunction in MDA-MB-231 cells)
Localisation: membrane
Source tissue: MDA-MB-231 cell; T-47D cell
Molecular weight: 54000 Da (isozyme CAIX migrates as a doublet of 54000 Da and 58000 Da, SDS-PAGE); 58000 Da (isozyme CAIX migrates as a doublet of 54000 Da and 58000 Da, SDS-PAGE)
Application: medicine (isozyme CAIX is a marker for hypoxic tumors and is correlated with poor prognosis in breast cancer patients)
Names used: CAIX (isoform); carbonic anhydrase; CAXII (isoform)

Carta, F.; Pothen, B.; Maresca, A.; Tiwari, M.; Singh, V.; Supuran, C.T. Carbonic anhydrase inhibitors: inhibition of cytosolic carbonic anhydrase isozymes II and VII with simple aromatic sulfonamides and some azo dyes (2009), Chem. Biol. Drug Des., 74, 196-202.
Organisms: Homo sapiens
Substrates and products: CO2 + H2O <=> H2CO3
Inhibitors (-): 4-(4'-dimethylaminophenyl)diazenylbenzenesulfonamide; 4-(4'-hydroxyphenyl)diazenylbenzene-N,N-dimethylsulfonamide; 4-(4'-hydroxyphenyl)diazenylbenzene-N-methylsulfonamide; 4-(4'-hydroxyphenyl)diazenylbenzenesulfonamide; 4-(4'-methoxyphenyl)diazenylbenzene-N,N-dimethylsulfonamide; 4-bromobenzenesulfonamide; 4-chlorobenzenesulfonamide; 4-hydroxybenzenesulfonamide; 4-iodobenzenesulfonamide; acetazolamide; dichlorophenamide; methazolamide; sulfanilamide; zonisamide
Ki: 0.0000021 mM for methazolamide (isozyme CA VII, at 25°C, pH 7.4); 0.0000025 mM for acetazolamide (isozyme CA VII, at 25°C, pH 7.4); 0.000012 mM for acetazolamide (isozyme CA II, at 25°C, pH 7.4); 0.000014 mM for methazolamide (isozyme CA II, at 25°C, pH 7.4); 0.0000175 mM for 4-chlorobenzenesulfonamide (isozyme CA II, at 25°C, pH 7.4); 0.0000265 mM for dichlorophenamide (isozyme CA VII, at 25°C, pH 7.4); 0.00003 mM for 4-(4'-dimethylaminophenyl)diazenylbenzenesulfonamide (isozyme CA VII, at 25°C, pH 7.4); 0.000035 mM for zonisamide (isozyme CA II, at 25°C, pH 7.4); 0.000038 mM for dichlorophenamide (isozyme CA II, at 25°C, pH 7.4); 0.000046 mM for 4-(4'-hydroxyphenyl)diazenylbenzenesulfonamide (isozyme CA VII, at 25°C, pH 7.4); 0.000053 mM for 4-chlorobenzenesulfonamide (isozyme CA VII, at 25°C, pH 7.4); 0.000068 mM for 4-bromobenzenesulfonamide (isozyme CA VII, at 25°C, pH 7.4); 0.00007 mM for 4-iodobenzenesulfonamide (isozyme CA VII, at 25°C, pH 7.4); 0.000081 mM for 4-iodobenzenesulfonamide (isozyme CA II, at 25°C, pH 7.4); 0.000081 mM for 4-bromobenzenesulfonamide (isozyme CA II, at 25°C, pH 7.4); 0.000088 mM for 4-hydroxybenzenesulfonamide (isozyme CA VII, at 25°C, pH 7.4); 0.000089 mM for 4-hydroxybenzenesulfonamide (isozyme CA II, at 25°C, pH 7.4); 0.000117 mM for zonisamide (isozyme CA VII, at 25°C, pH 7.4); 0.000277 mM for 4-(4'-hydroxyphenyl)diazenylbenzene-N-methylsulfonamide (isozyme CA II, at 25°C, pH 7.4); 0.000312 mM for 4-(4'-hydroxyphenyl)diazenylbenzene-N,N-dimethylsulfonamide (isozyme CA II, at 25°C, pH 7.4); 0.000638 mM for 4-(4'-dimethylaminophenyl)diazenylbenzenesulfonamide (isozyme CA II, at 25°C, pH 7.4); 0.000665 mM for 4-(4'-hydroxyphenyl)diazenylbenzenesulfonamide (isozyme CA II, at 25°C, pH 7.4); 0.000706 mM for 4-(4'-hydroxyphenyl)diazenylbenzene-N-methylsulfonamide (isozyme CA VII, at 25°C, pH 7.4); 0.000752 mM for 4-(4'-hydroxyphenyl)diazenylbenzene-N,N-dimethylsulfonamide (isozyme CA VII, at 25°C, pH 7.4); 0.000863 mM for 4-(4'-methoxyphenyl)diazenylbenzene-N,N-dimethylsulfonamide (isozyme CA II, at 25°C, pH 7.4); 0.0042 mM for 4-(4'-methoxyphenyl)diazenylbenzene-N,N-dimethylsulfonamide (isozyme CA VII, at 25°C, pH 7.4)
Localisation: cytosol
Source tissue: brain (isozyme CA II)
Names used: CA II (isozyme); CA VII (isozyme); carbonic anhydrase

Roberto, C.; Giulia, L.M.; Francesco, D.; Aldo, V.; Trifone, S. Carbonic anhydrase activity in Mytilus galloprovincialis digestive gland: Sensitivity to heavy metal exposure (2010), Comp. Biochem. Physiol. C, 152, 241-247.
Organisms: Mytilus galloprovincialis
Substrates and products: CO2 + H2O <=> H2CO3
Expression: up-regulated (carbonic anhydrase activity shows week sensitivity to in vitro cadmium exposure, while it is significantly increased (about 40%) following two weeks in vivo exposure (0.001785 mM cadmium), additionally protein expression appears significantly enhanced. When exposed for 30 days to the cadmium-polluted site of Mar Grande of Taranto mussels show a very significant increase in the carbonic anhydrase activity (about 26% increase))
Source tissue: digestive gland
Molecular weight: 28000 Da (apparent molecular mass, SDS-PAGE)
Purification: protein A Sepharose CL-4B column chromatography
Names used: carbonic anhydrase

Benfodda, Z.; Guillen, F.; Romestand, B.; Dahmani, A.; Blancou, H. Synthesis and investigation of inhibition effect of fluorinated sulfonamide derivatives on carbonic anhydrase (2010), Eur. J. Med. Chem., 45, 1225-1229.
Organisms: Bos taurus, Homo sapiens
Substrates and products: CO2 + H2O <=> H2CO3 [Homo sapiens, Bos taurus]
Inhibitors (-): 1,1,2,2,3,3,4,4 octafluoro-n-butane-1-4-bissulfonamide [Homo sapiens]; 1,1,2,2,3,3,4,4,5,5,6,6,6-tridecafluoro-n-hexane-1-sulfonamide [Bos taurus, Homo sapiens]; 1,1,2,2,3,3,4,4,5,5,6,6,7,7,7-pentadecafluoro-n-heptane-1-sulfonamide [Bos taurus, Homo sapiens]; 1,1,2,2,3,3,4,4-octafluoro-n-butane-1-4-bissulfonamide [Bos taurus]; 3,3,4,4,5,5,6,6,6-nonafluoro-n-hexanesulfonamide [Bos taurus, Homo sapiens]; 3,3,4,4,5,5,6,6,7,7,8,8,8-tridecafluoro-n-octanesulfonamide [Bos taurus, Homo sapiens]; 3,3,4,4,5,5,6,6,7,7,8,8,9,9,10,10,10-heptadecafluoro-n-decanesulfonamide [Bos taurus, Homo sapiens]; acetazolamide [Bos taurus, Homo sapiens]; CF3SO2NH2 [Bos taurus, Homo sapiens]; n-hexanesulfonamide [Bos taurus, Homo sapiens]; n-octanesulfonamide [Bos taurus, Homo sapiens]; octane-1-sulfonamide [Homo sapiens]; perfluorobutanesulfonamide [Bos taurus, Homo sapiens]; sodium (butylsulfonyl)azanide [Homo sapiens]; sodium (hexylsulfonyl)azanide [Homo sapiens]; sodium (octylsulfonyl)azanide [Homo sapiens]
Ki: 0.000122 mM for sodium (hexylsulfonyl)azanide [Homo sapiens]; 0.00138 mM for sodium (hexylsulfonyl)azanide [Homo sapiens]; 0.00167 mM for sodium (butylsulfonyl)azanide [Homo sapiens]; 0.001789 mM for sodium (octylsulfonyl)azanide [Homo sapiens]; 0.001858 mM for octane-1-sulfonamide [Homo sapiens]
Names used: CA II [Homo sapiens]; carbonic anhydrase [Homo sapiens, Bos taurus]

Brzozowski, Z.; Slawinski, J.; Saczewski, F.; Innocenti, A.; Supuran, C.T. Carbonic anhydrase inhibitors: synthesis and inhibition of the human cytosolic isozymes I and II and transmembrane isozymes IX, XII (cancer-associated) and XIV with 4-substituted 3-pyridinesulfonamides (2010), Eur. J. Med. Chem., 45, 2396-2404.
Organisms: Homo sapiens
Substrates and products: CO2 + H2O <=> H2CO3
Inhibitors (-): 4,4'-thiodipyridine-3-sulfonamide; 4-(1,3,4-thiadiazol-2-ylthio)pyridine-3-sulfonamide; 4-(1-methyl-5-tetrazolylthio)pyridine-3-sulfonamide; 4-(2-methyl-8-quinolinoxy)-3-pyridinesulfonamide; 4-(2-propynylthio)pyridine-3-sulfonamide; 4-(4-cyanophenoxy)-3-pyridinesulfonamide; 4-(4-fluorophenoxy)-3-pyridinesulfonamide; 4-(5-methyl-2-pyrazolino)-3-pyridinesulfonamide; 4-(6-nitrobenzothiazol-2-ylthio)pyridine-3-sulfonamide; 4-(allylamino)-3-pyridinesulfonamide; 4-(carbamoylmethylthio)pyridine-3-sulfonamide; 4-(cyanomethylthio)pyridine-3-sulfonamide; 4-(methylhydrazino)-3-pyridinesulfonamide; 4-(N-oxide-2-pyridylthio)pyridine-3-sulfonamide; 4-(quinolinoxy)-3-pyridinesulfonamide; 4-benzythiopyridine-3-sulfonamide; 4-ethoxy-3-pyridinesulfonamide; 4-hydrazino-3-pyridinesulfonamide; 4-methoxy-3-pyridinesulfonamide; 4-methylthiopyridine-3-sulfonamide; 4-[2-(4-sulfamoylphenyl)ethylamino]-3-pyridinosulfonamide; 4-[N'-(1,1-dioxopyrido[4,3-e]-1,4,2-dithiazin-3-yl)hydrazino]-3-pyridinesulfonamide; 4-[N'-(6-chloro-7-cyano-1,1-dioxo-1,4,2-benzodithiazin-3-yl)hydrazino]-3-pyridinesulfonamide; 4-[N'-(6-chloro-7-methyl-1,1-dioxo-1,4,2-benzodithiazin-3-yl)hydrazino]-3-pyridinesulfonamide; acetazolamide; dichlorophenamide; ethoxzolamide; indisulam; methazolamide
Ki: 0.00000216 mM for 4-(6-nitrobenzothiazol-2-ylthio)pyridine-3-sulfonamide (isoform CA XII, in 10 mM HEPES (pH 7.5), 0.1 M Na2SO4, at 22°C); 0.0000034 mM for methazolamide (isoform CA XII, in 10 mM HEPES (pH 7.5), 0.1 M Na2SO4, at 22°C); 0.0000034 mM for indisulam (isoform CA XII, in 10 mM HEPES (pH 7.5), 0.1 M Na2SO4, at 22°C); 0.0000034 mM for 4-[N'-(6-chloro-7-cyano-1,1-dioxo-1,4,2-benzodithiazin-3-yl)hydrazino]-3-pyridinesulfonamide (isoform CA XII, in 10 mM HEPES (pH 7.5), 0.1 M Na2SO4, at 22°C); 0.0000042 mM for 4-(1-methyl-5-tetrazolylthio)pyridine-3-sulfonamide (isoform CA XII, in 10 mM HEPES (pH 7.5), 0.1 M Na2SO4, at 22°C); 0.0000046 mM for 4-(1-methyl-5-tetrazolylthio)pyridine-3-sulfonamide (isoform CA IX, in 10 mM HEPES (pH 7.5), 0.1 M Na2SO4, at 22°C); 0.0000046 mM for 4-[N'-(1,1-dioxopyrido[4,3-e]-1,4,2-dithiazin-3-yl)hydrazino]-3-pyridinesulfonamide (isoform CA XII, in 10 mM HEPES (pH 7.5), 0.1 M Na2SO4, at 22°C); 0.0000047 mM for 4,4'-thiodipyridine-3-sulfonamide (isoform CA XII, in 10 mM HEPES (pH 7.5), 0.1 M Na2SO4, at 22°C); 0.0000049 mM for 4-hydrazino-3-pyridinesulfonamide (isoform CA IX, in 10 mM HEPES (pH 7.5), 0.1 M Na2SO4, at 22°C); 0.0000051 mM for 4-(1,3,4-thiadiazol-2-ylthio)pyridine-3-sulfonamide (isoform CA XII, in 10 mM HEPES (pH 7.5), 0.1 M Na2SO4, at 22°C); 0.0000057 mM for 4-methoxy-3-pyridinesulfonamide (isoform CA IX, in 10 mM HEPES (pH 7.5), 0.1 M Na2SO4, at 22°C); 0.0000057 mM for acetazolamide (isoform CA XII, in 10 mM HEPES (pH 7.5), 0.1 M Na2SO4, at 22°C); 0.0000058 mM for 4-[N'-(6-chloro-7-methyl-1,1-dioxo-1,4,2-benzodithiazin-3-yl)hydrazyno]-3-pyridinesulfonamide (isoform CA IX, in 10 mM HEPES (pH 7.5), 0.1 M Na2SO4, at 22°C); 0.0000058 mM for 4-methoxy-3-pyridinesulfonamide (isoform CA XII, in 10 mM HEPES (pH 7.5), 0.1 M Na2SO4, at 22°C); 0.0000059 mM for 4-ethoxy-3-pyridinesulfonamide (isoform CA XII, in 10 mM HEPES (pH 7.5), 0.1 M Na2SO4, at 22°C); 0.0000063 mM for 4-(2-propynylthio)pyridine-3-sulfonamide (isoform CA IX, in 10 mM HEPES (pH 7.5), 0.1 M Na2SO4, at 22°C); 0.0000063 mM for 4-(4-cyanophenoxy)-3-pyridinesulfonamide (isoform CA XII, in 10 mM HEPES (pH 7.5), 0.1 M Na2SO4, at 22°C); 0.0000065 mM for 4-benzythiopyridine-3-sulfonamide (isoform CA XII, in 10 mM HEPES (pH 7.5), 0.1 M Na2SO4, at 22°C); 0.0000067 mM for 4-(2-methyl-8-quinolinoxy)-3-pyridinesulfonamide (isoform CA XII, in 10 mM HEPES (pH 7.5), 0.1 M Na2SO4, at 22°C); 0.0000067 mM for 4-methylthiopyridine-3-sulfonamide (isoform CA XII, in 10 mM HEPES (pH 7.5), 0.1 M Na2SO4, at 22°C); 0.0000068 mM for 4-(quinolinoxy)-3-pyridinesulfonamide (isoform CA XII, in 10 mM HEPES (pH 7.5), 0.1 M Na2SO4, at 22°C); 0.0000069 mM for 4-(4-fluorophenoxy)-3-pyridinesulfonamide (isoform CA XII, in 10 mM HEPES (pH 7.5), 0.1 M Na2SO4, at 22°C); 0.0000072 mM for 4-[N'-(6-chloro-7-cyano-1,1-dioxo-1,4,2-benzodithiazin-3-yl)hydrazino]-3-pyridinesulfonamide (isoform CA IX, in 10 mM HEPES (pH 7.5), 0.1 M Na2SO4, at 22°C); 0.0000072 mM for 4-(4-cyanophenoxy)-3-pyridinesulfonamide (isoform CA IX, in 10 mM HEPES (pH 7.5), 0.1 M Na2SO4, at 22°C); 0.0000075 mM for 4-[2-(4-sulfamoylphenyl)ethylamino]-3-pyridinosulfonamide (isoform CA IX, in 10 mM HEPES (pH 7.5), 0.1 M Na2SO4, at 22°C); 0.0000075 mM for 4-(N-oxide-2-pyridylthio)pyridine-3-sulfonamide (isoform CA IX, in 10 mM HEPES (pH 7.5), 0.1 M Na2SO4, at 22°C); 0.0000077 mM for 4-(1,3,4-thiadiazol-2-ylthio)pyridine-3-sulfonamide (isoform CA IX, in 10 mM HEPES (pH 7.5), 0.1 M Na2SO4, at 22°C); 0.0000078 mM for 4-(5-methyl-2-pyrazolino)-3-pyridinesulfonamide (isoform CA IX, in 10 mM HEPES (pH 7.5), 0.1 M Na2SO4, at 22°C); 0.0000079 mM for 4-(4-fluorophenoxy)-3-pyridinesulfonamide (isoform CA IX, in 10 mM HEPES (pH 7.5), 0.1 M Na2SO4, at 22°C); 0.000008 mM for ethoxzolamide (isoform CA II, in 10 mM HEPES (pH 7.5), 0.1 M Na2SO4, at 22°C); 0.0000081 mM for 4-[N'-(6-chloro-7-methyl-1,1-dioxo-1,4,2-benzodithiazin-3-yl)hydrazino]-3-pyridinesulfonamide (isoform CA XII, in 10 mM HEPES (pH 7.5), 0.1 M Na2SO4, at 22°C)
Ki: 0.0000089 mM for 4-(methylhydrazino)-3-pyridinesulfonamide (isoform CA XII, in 10 mM HEPES (pH 7.5), 0.1 M Na2SO4, at 22°C); 0.0000091 mM for 4-(quinolinoxy)-3-pyridinesulfonamide (isoform CA IX, in 10 mM HEPES (pH 7.5), 0.1 M Na2SO4, at 22°C); 0.0000096 mM for 4-(6-nitrobenzothiazol-2-ylthio)pyridine-3-sulfonamide (isoform CA IX, in 10 mM HEPES (pH 7.5), 0.1 M Na2SO4, at 22°C); 0.0000099 mM for 4-benzythiopyridine-3-sulfonamide (isoform CA II, in 10 mM HEPES (pH 7.5), 0.1 M Na2SO4, at 22°C); 0.0000101 mM for 4-hydrazino-3-pyridinesulfonamide (isoform CA XII, in 10 mM HEPES (pH 7.5), 0.1 M Na2SO4, at 22°C); 0.0000117 mM for 4-(cyanomethylthio)pyridine-3-sulfonamide (isoform CA IX, in 10 mM HEPES (pH 7.5), 0.1 M Na2SO4, at 22°C); 0.0000118 mM for 4-(carbamoylmethylthio)pyridine-3-sulfonamide (isoform CA IX, in 10 mM HEPES (pH 7.5), 0.1 M Na2SO4, at 22°C); 0.000012 mM for acetazolamide (isoform CA II, in 10 mM HEPES (pH 7.5), 0.1 M Na2SO4, at 22°C); 0.000012 mM for 4-(allylamino)-3-pyridinesulfonamide (isoform CA IX, in 10 mM HEPES (pH 7.5), 0.1 M Na2SO4, at 22°C); 0.0000138 mM for 4-(N-oxide-2-pyridylthio)pyridine-3-sulfonamide (isoform CA XII, in 10 mM HEPES (pH 7.5), 0.1 M Na2SO4, at 22°C); 0.000014 mM for methazolamide (isoform CA II, in 10 mM HEPES (pH 7.5), 0.1 M Na2SO4, at 22°C); 0.000015 mM for indisulam (isoform CA II, in 10 mM HEPES (pH 7.5), 0.1 M Na2SO4, at 22°C); 0.0000151 mM for 4-[2-(4-sulfamoylphenyl)ethylamino]-3-pyridinosulfonamide (isoform CA XII, in 10 mM HEPES (pH 7.5), 0.1 M Na2SO4, at 22°C); 0.0000155 mM for 4-(cyanomethylthio)pyridine-3-sulfonamide (isoform CA XII, in 10 mM HEPES (pH 7.5), 0.1 M Na2SO4, at 22°C); 0.0000156 mM for 4-(2-propynylthio)pyridine-3-sulfonamide (isoform CA XII, in 10 mM HEPES (pH 7.5), 0.1 M Na2SO4, at 22°C); 0.0000157 mM for 4-(5-methyl-2-pyrazolino)-3-pyridinesulfonamide (isoform CA XII, in 10 mM HEPES (pH 7.5), 0.1 M Na2SO4, at 22°C); 0.0000158 mM for 4-(methylhydrazino)-3-pyridinesulfonamide (isoform CA IX, in 10 mM HEPES (pH 7.5), 0.1 M Na2SO4, at 22°C); 0.0000159 mM for 4-(carbamoylmethylthio)pyridine-3-sulfonamide (isoform CA XII, in 10 mM HEPES (pH 7.5), 0.1 M Na2SO4, at 22°C); 0.0000161 mM for 4-[N'-(1,1-dioxopyrido[4,3-e]-1,4,2-dithiazin-3-yl)hydrazino]-3-pyridinesulfonamide (isoform CA IX, in 10 mM HEPES (pH 7.5), 0.1 M Na2SO4, at 22°C); 0.0000169 mM for 4-(allylamino)-3-pyridinesulfonamide (isoform CA XII, in 10 mM HEPES (pH 7.5), 0.1 M Na2SO4, at 22°C); 0.000022 mM for ethoxzolamide (isoform CA XII, in 10 mM HEPES (pH 7.5), 0.1 M Na2SO4, at 22°C); 0.000024 mM for indisulam (isoform CA IX, in 10 mM HEPES (pH 7.5), 0.1 M Na2SO4, at 22°C); 0.000025 mM for ethoxzolamide (isoform CA I, in 10 mM HEPES (pH 7.5), 0.1 M Na2SO4, at 22°C); 0.000025 mM for acetazolamide (isoform CA IX, in 10 mM HEPES (pH 7.5), 0.1 M Na2SO4, at 22°C); 0.000025 mM for ethoxzolamide (isoform CA XIV, in 10 mM HEPES (pH 7.5), 0.1 M Na2SO4, at 22°C); 0.000027 mM for methazolamide (isoform CA IX, in 10 mM HEPES (pH 7.5), 0.1 M Na2SO4, at 22°C); 0.0000304 mM for 4-benzythiopyridine-3-sulfonamide (isoform CA IX, in 10 mM HEPES (pH 7.5), 0.1 M Na2SO4, at 22°C); 0.000031 mM for indisulam (isoform CA I, in 10 mM HEPES (pH 7.5), 0.1 M Na2SO4, at 22°C); 0.000034 mM for ethoxzolamide (isoform CA IX, in 10 mM HEPES (pH 7.5), 0.1 M Na2SO4, at 22°C); 0.000038 mM for dichlorophenamide (isoform CA II, in 10 mM HEPES (pH 7.5), 0.1 M Na2SO4, at 22°C); 0.0000401 mM for 4-methylthiopyridine-3-sulfonamide (isoform CA II, in 10 mM HEPES (pH 7.5), 0.1 M Na2SO4, at 22°C); 0.000041 mM for acetazolamide (isoform CA XIV, in 10 mM HEPES (pH 7.5), 0.1 M Na2SO4, at 22°C); 0.000043 mM for methazolamide (isoform CA XIV, in 10 mM HEPES (pH 7.5), 0.1 M Na2SO4, at 22°C); 0.0000458 mM for 4-(1-methyl-5-tetrazolylthio)pyridine-3-sulfonamide (isoform CA II, in 10 mM HEPES (pH 7.5), 0.1 M Na2SO4, at 22°C); 0.0000461 mM for 4-[N'-(6-chloro-7-methyl-1,1-dioxo-1,4,2-benzodithiazin-3-yl)hydrazyno]-3-pyridinesulfonamide (isoform CA II, in 10 mM HEPES (pH 7.5), 0.1 M Na2SO4, at 22°C)
Ki: 0.000047 mM for 4-methylthiopyridine-3-sulfonamide (isoform CA IX, in 10 mM HEPES (pH 7.5), 0.1 M Na2SO4, at 22°C); 0.0000473 mM for 4,4'-thiodipyridine-3-sulfonamide (isoform CA IX, in 10 mM HEPES (pH 7.5), 0.1 M Na2SO4, at 22°C); 0.00005 mM for dichlorophenamide (isoform CA IX, in 10 mM HEPES (pH 7.5), 0.1 M Na2SO4, at 22°C); 0.00005 mM for dichlorophenamide (isoform CA XII, in 10 mM HEPES (pH 7.5), 0.1 M Na2SO4, at 22°C); 0.0000509 mM for 4-[N'-(6-chloro-7-methyl-1,1-dioxo-1,4,2-benzodithiazin-3-yl)hydrazyno]-3-pyridinesulfonamide (isoform CA XIV, in 10 mM HEPES (pH 7.5), 0.1 M Na2SO4, at 22°C); 0.000052 mM for 4-[2-(4-sulfamoylphenyl)ethylamino]-3-pyridinosulfonamide (isoform CA II, in 10 mM HEPES (pH 7.5), 0.1 M Na2SO4, at 22°C); 0.0000522 mM for 4-ethoxy-3-pyridinesulfonamide (isoform CA XIV, in 10 mM HEPES (pH 7.5), 0.1 M Na2SO4, at 22°C); 0.0000564 mM for 4-(2-propynylthio)pyridine-3-sulfonamide (isoform CA XIV, in 10 mM HEPES (pH 7.5), 0.1 M Na2SO4, at 22°C); 0.0000569 mM for 4-(1,3,4-thiadiazol-2-ylthio)pyridine-3-sulfonamide (isoform CA II, in 10 mM HEPES (pH 7.5), 0.1 M Na2SO4, at 22°C); 0.0000597 mM for 4-(quinolinoxy)-3-pyridinesulfonamide (isoform CA XIV, in 10 mM HEPES (pH 7.5), 0.1 M Na2SO4, at 22°C); 0.000065 mM for 4,4'-thiodipyridine-3-sulfonamide (isoform CA II, in 10 mM HEPES (pH 7.5), 0.1 M Na2SO4, at 22°C); 0.0000682 mM for 4-benzythiopyridine-3-sulfonamide (isoform CA XIV, in 10 mM HEPES (pH 7.5), 0.1 M Na2SO4, at 22°C); 0.00007 mM for 4-(2-methyl-8-quinolinoxy)-3-pyridinesulfonamide (isoform CA XIV, in 10 mM HEPES (pH 7.5), 0.1 M Na2SO4, at 22°C); 0.0000767 mM for 4-ethoxy-3-pyridinesulfonamide (isoform CA II, in 10 mM HEPES (pH 7.5), 0.1 M Na2SO4, at 22°C); 0.000078 mM for 4-[N'-(6-chloro-7-cyano-1,1-dioxo-1,4,2-benzodithiazin-3-yl)hydrazino]-3-pyridinesulfonamide (isoform CA I, in 10 mM HEPES (pH 7.5), 0.1 M Na2SO4, at 22°C); 0.0000804 mM for 4-(2-methyl-8-quinolinoxy)-3-pyridinesulfonamide (isoform CA II, in 10 mM HEPES (pH 7.5), 0.1 M Na2SO4, at 22°C); 0.0000837 mM for 4-[N'-(1,1-dioxopyrido[4,3-e]-1,4,2-dithiazin-3-yl)hydrazino]-3-pyridinesulfonamide (isoform CA XIV, in 10 mM HEPES (pH 7.5), 0.1 M Na2SO4, at 22°C); 0.0000845 mM for 4-(N-oxide-2-pyridylthio)pyridine-3-sulfonamide (isoform CA II, in 10 mM HEPES (pH 7.5), 0.1 M Na2SO4, at 22°C); 0.0000856 mM for 4-hydrazino-3-pyridinesulfonamide (isoform CA II, in 10 mM HEPES (pH 7.5), 0.1 M Na2SO4, at 22°C); 0.0000872 mM for 4-(methylhydrazino)-3-pyridinesulfonamide (isoform CA II, in 10 mM HEPES (pH 7.5), 0.1 M Na2SO4, at 22°C); 0.0000883 mM for 4-[N'-(6-chloro-7-cyano-1,1-dioxo-1,4,2-benzodithiazin-3-yl)hydrazino]-3-pyridinesulfonamide (isoform CA II, in 10 mM HEPES (pH 7.5), 0.1 M Na2SO4, at 22°C); 0.0000911 mM for 4-(cyanomethylthio)pyridine-3-sulfonamide (isoform CA II, in 10 mM HEPES (pH 7.5), 0.1 M Na2SO4, at 22°C); 0.0000923 mM for 4-[N'-(6-chloro-7-cyano-1,1-dioxo-1,4,2-benzodithiazin-3-yl)hydrazino]-3-pyridinesulfonamide (isoform CA XIV, in 10 mM HEPES (pH 7.5), 0.1 M Na2SO4, at 22°C); 0.0000934 mM for 4-hydrazino-3-pyridinesulfonamide (isoform CA XIV, in 10 mM HEPES (pH 7.5), 0.1 M Na2SO4, at 22°C); 0.00009384 mM for 4-methoxy-3-pyridinesulfonamide (isoform CA II, in 10 mM HEPES (pH 7.5), 0.1 M Na2SO4, at 22°C); 0.0000944 mM for 4-(4-fluorophenoxy)-3-pyridinesulfonamide (isoform CA II, in 10 mM HEPES (pH 7.5), 0.1 M Na2SO4, at 22°C); 0.0000945 mM for 4-(4-cyanophenoxy)-3-pyridinesulfonamide (isoform CA II, in 10 mM HEPES (pH 7.5), 0.1 M Na2SO4, at 22°C); 0.0000948 mM for 4-(6-nitrobenzothiazol-2-ylthio)pyridine-3-sulfonamide (isoform CA II, in 10 mM HEPES (pH 7.5), 0.1 M Na2SO4, at 22°C); 0.0000957 mM for 4-(methylhydrazino)-3-pyridinesulfonamide (isoform CA XIV, in 10 mM HEPES (pH 7.5), 0.1 M Na2SO4, at 22°C); 0.000101 mM for 4-[N'-(6-chloro-7-methyl-1,1-dioxo-1,4,2-benzodithiazin-3-yl)hydrazyno]-3-pyridinesulfonamide (isoform CA I, in 10 mM HEPES (pH 7.5), 0.1 M Na2SO4, at 22°C); 0.000104 mM for indisulam (isoform CA XIV, in 10 mM HEPES (pH 7.5), 0.1 M Na2SO4, at 22°C)
Ki: 0.000105 mM for 4-(quinolinoxy)-3-pyridinesulfonamide (isoform CA II, in 10 mM HEPES (pH 7.5), 0.1 M Na2SO4, at 22°C); 0.000108 mM for 4-(2-propynylthio)pyridine-3-sulfonamide (isoform CA II, in 10 mM HEPES (pH 7.5), 0.1 M Na2SO4, at 22°C); 0.000117 mM for 4-[N'-(1,1-dioxopyrido[4,3-e]-1,4,2-dithiazin-3-yl)hydrazino]-3-pyridinesulfonamide (isoform CA II, in 10 mM HEPES (pH 7.5), 0.1 M Na2SO4, at 22°C); 0.000131 mM for 4-(carbamoylmethylthio)pyridine-3-sulfonamide (isoform CA II, in 10 mM HEPES (pH 7.5), 0.1 M Na2SO4, at 22°C); 0.000133 mM for 4-(allylamino)-3-pyridinesulfonamide (isoform CA II, in 10 mM HEPES (pH 7.5), 0.1 M Na2SO4, at 22°C); 0.00014 mM for 4-(5-methyl-2-pyrazolino)-3-pyridinesulfonamide (isoform CA II, in 10 mM HEPES (pH 7.5), 0.1 M Na2SO4, at 22°C); 0.00014 mM for 4-(cyanomethylthio)pyridine-3-sulfonamide (isoform CA XIV, in 10 mM HEPES (pH 7.5), 0.1 M Na2SO4, at 22°C); 0.000142 mM for 4-(carbamoylmethylthio)pyridine-3-sulfonamide (isoform CA XIV, in 10 mM HEPES (pH 7.5), 0.1 M Na2SO4, at 22°C); 0.000143 mM for 4-(allylamino)-3-pyridinesulfonamide (isoform CA XIV, in 10 mM HEPES (pH 7.5), 0.1 M Na2SO4, at 22°C); 0.000149 mM for 4-[2-(4-sulfamoylphenyl)ethylamino]-3-pyridinosulfonamide (isoform CA XIV, in 10 mM HEPES (pH 7.5), 0.1 M Na2SO4, at 22°C); 0.000152 mM for 4-(5-methyl-2-pyrazolino)-3-pyridinesulfonamide (isoform CA XIV, in 10 mM HEPES (pH 7.5), 0.1 M Na2SO4, at 22°C); 0.00016 mM for 4,4'-thiodipyridine-3-sulfonamide (isoform CA XIV, in 10 mM HEPES (pH 7.5), 0.1 M Na2SO4, at 22°C); 0.0003 mM for 4-ethoxy-3-pyridinesulfonamide (isoform CA IX, in 10 mM HEPES (pH 7.5), 0.1 M Na2SO4, at 22°C); 0.00031 mM for acetazolamide (isoform CA I, in 10 mM HEPES (pH 7.5), 0.1 M Na2SO4, at 22°C); 0.000313 mM for 4-(2-methyl-8-quinolinoxy)-3-pyridinesulfonamide (isoform CA IX, in 10 mM HEPES (pH 7.5), 0.1 M Na2SO4, at 22°C); 0.000345 mM for dichlorophenamide (isoform CA XIV, in 10 mM HEPES (pH 7.5), 0.1 M Na2SO4, at 22°C); 0.000562 mM for 4-(methylhydrazino)-3-pyridinesulfonamide (isoform CA I, in 10 mM HEPES (pH 7.5), 0.1 M Na2SO4, at 22°C); 0.00078 mM for methazolamide (isoform CA I, in 10 mM HEPES (pH 7.5), 0.1 M Na2SO4, at 22°C); 0.0012 mM for dichlorophenamide (isoform CA I, in 10 mM HEPES (pH 7.5), 0.1 M Na2SO4, at 22°C); 0.00152 mM for 4-[2-(4-sulfamoylphenyl)ethylamino]-3-pyridinosulfonamide (isoform CA I, in 10 mM HEPES (pH 7.5), 0.1 M Na2SO4, at 22°C); 0.0061 mM for 4-ethoxy-3-pyridinesulfonamide (isoform CA I, in 10 mM HEPES (pH 7.5), 0.1 M Na2SO4, at 22°C); 0.00653 mM for 4-(1-methyl-5-tetrazolylthio)pyridine-3-sulfonamide (isoform CA I, in 10 mM HEPES (pH 7.5), 0.1 M Na2SO4, at 22°C); 0.00664 mM for 4-(4-cyanophenoxy)-3-pyridinesulfonamide (isoform CA I, in 10 mM HEPES (pH 7.5), 0.1 M Na2SO4, at 22°C); 0.00667 mM for 4-(1,3,4-thiadiazol-2-ylthio)pyridine-3-sulfonamide (isoform CA I, in 10 mM HEPES (pH 7.5), 0.1 M Na2SO4, at 22°C); 0.00734 mM for 4-methoxy-3-pyridinesulfonamide (isoform CA I, in 10 mM HEPES (pH 7.5), 0.1 M Na2SO4, at 22°C); 0.00762 mM for 4-(N-oxide-2-pyridylthio)pyridine-3-sulfonamide (isoform CA I, in 10 mM HEPES (pH 7.5), 0.1 M Na2SO4, at 22°C); 0.00791 mM for 4-hydrazino-3-pyridinesulfonamide (isoform CA I, in 10 mM HEPES (pH 7.5), 0.1 M Na2SO4, at 22°C); 0.00832 mM for 4-(2-propynylthio)pyridine-3-sulfonamide (isoform CA I, in 10 mM HEPES (pH 7.5), 0.1 M Na2SO4, at 22°C); 0.00884 mM for 4-(6-nitrobenzothiazol-2-ylthio)pyridine-3-sulfonamide (isoform CA I, in 10 mM HEPES (pH 7.5), 0.1 M Na2SO4, at 22°C); 0.00886 mM for 4-(allylamino)-3-pyridinesulfonamide (isoform CA I, in 10 mM HEPES (pH 7.5), 0.1 M Na2SO4, at 22°C); 0.0089 mM for 4-[N'-(1,1-dioxopyrido[4,3-e]-1,4,2-dithiazin-3-yl)hydrazino]-3-pyridinesulfonamide (isoform CA I, in 10 mM HEPES (pH 7.5), 0.1 M Na2SO4, at 22°C); 0.00903 mM for 4-methylthiopyridine-3-sulfonamide (isoform CA I, in 10 mM HEPES (pH 7.5), 0.1 M Na2SO4, at 22°C); 0.00909 mM for 4-benzythiopyridine-3-sulfonamide (isoform CA I, in 10 mM HEPES (pH 7.5), 0.1 M Na2SO4, at 22°C)
Ki: 0.00916 mM for 4-(4-fluorophenoxy)-3-pyridinesulfonamide (isoform CA I, in 10 mM HEPES (pH 7.5), 0.1 M Na2SO4, at 22°C); 0.00951 mM for 4-(carbamoylmethylthio)pyridine-3-sulfonamide (isoform CA I, in 10 mM HEPES (pH 7.5), 0.1 M Na2SO4, at 22°C); 0.00983 mM for 4-methylthiopyridine-3-sulfonamide (isoform CA XIV, in 10 mM HEPES (pH 7.5), 0.1 M Na2SO4, at 22°C); 0.0103 mM for 4-(5-methyl-2-pyrazolino)-3-pyridinesulfonamide (isoform CA I, in 10 mM HEPES (pH 7.5), 0.1 M Na2SO4, at 22°C); 0.01032 mM for 4-(quinolinoxy)-3-pyridinesulfonamide (isoform CA I, in 10 mM HEPES (pH 7.5), 0.1 M Na2SO4, at 22°C); 0.01032 mM for 4-(2-methyl-8-quinolinoxy)-3-pyridinesulfonamide (isoform CA I, in 10 mM HEPES (pH 7.5), 0.1 M Na2SO4, at 22°C); 0.01117 mM for 4,4'-thiodipyridine-3-sulfonamide (isoform CA I, in 10 mM HEPES (pH 7.5), 0.1 M Na2SO4, at 22°C); 0.01171 mM for 4-(cyanomethylthio)pyridine-3-sulfonamide (isoform CA I, in 10 mM HEPES (pH 7.5), 0.1 M Na2SO4, at 22°C)
Localisation: cytosol (isoforms CA I and CA II); membrane (isoforms CA XIV, CA IX and CA XII are transmembrane proteins)
Names used: CA I (isoform); CA II (isoform); CA IX (isoform); CA XII (isoform); CA XIV (isoform); carbonic anhydrase

Kaur, S.; Mishra, M.N.; Tripathi, A.K. Regulation of expression and biochemical characterization of a beta-class carbonic anhydrase from the plant growth-promoting rhizobacterium, Azospirillum brasilense Sp7 (2009), FEMS Microbiol. Lett., 299, 149-158.
Organisms: Azospirillum brasilense, Azospirillum brasilense Sp7
Substrates and products: CO2 + H2O <=> H2CO3 [Azospirillum brasilense, Azospirillum brasilense Sp7]
Inhibitors (-): acetazolamide [Azospirillum brasilense]; azide [Azospirillum brasilense]; Iodide [Azospirillum brasilense]; nitrate [Azospirillum brasilense]; sulfonamide [Azospirillum brasilense]
IC50: 0.008 mM for acetazolamide [Azospirillum brasilense]; 0.014 mM for azide [Azospirillum brasilense]; 0.073 mM for nitrate [Azospirillum brasilense]; 0.15 mM for Iodide [Azospirillum brasilense]
Function: physiological function (beta carbonic anhydrase is required for scavenging CO2 from the ambient air) [Azospirillum brasilense]
Subunits: homotetramer (4 * 29000, SDS-PAGE, the native recombinant enzyme is a homotetramer) [Azospirillum brasilense]
Molecular weight: 29000 Da (4 * 29000, SDS-PAGE, the native recombinant enzyme is a homotetramer) [Azospirillum brasilense]; 120000 Da (apparent molecular mass of the purified protein, gel filtration) [Azospirillum brasilense]
Stability: the purified protein is unstable in the absence of glycerol and aggregates irreversibly [Azospirillum brasilense]
Cloning: expressed in Escherichia coli BL21(DE3) cells [Azospirillum brasilense]
Purification: Ni-NTA resin column chromatography [Azospirillum brasilense]
Names used: beta-class carbonic anhydrase [Azospirillum brasilense]

Kalloniati, C.; Tsikou, D.; Lampiri, V.; Fotelli, M.N.; Rennenberg, H.; Chatzipavlidis, I.; Fasseas, C.; Katinakis, P.; Flemetakis, E. Characterization of a Mesorhizobium loti alpha-type carbonic anhydrase and its role in symbiotic nitrogen fixation (2009), J. Bacteriol., 191, 2593-2600.
Organisms: Mesorhizobium loti, Mesorhizobium loti R7A
Protein: Q8KJM6 [Mesorhizobium loti, Mesorhizobium loti R7A]
Substrates and products: CO2 + H2O <=> H2CO3 [Mesorhizobium loti, Mesorhizobium loti R7A]
Metals and ions: Zn2+ (zinc-containing metalloenzyme) [Mesorhizobium loti]
KM: 31.73 mM for CO2 (recombinant enzyme, at 4°C in a HEPES/NaOH, pH 7.5) [Mesorhizobium loti]; 112.7 mM for H2CO3 (recombinant enzyme, at 4°C in a MES/KOH pH 6.3 buffer) [Mesorhizobium loti]
kcat: 121500 s-1 for H2CO3 (recombinant enzyme, at 4°C in a MES/KOH pH 6.3 buffer) [Mesorhizobium loti]; 813600 s-1 for CO2 (recombinant enzyme, at 4°C in a HEPES/NaOH, pH 7.5) [Mesorhizobium loti]
Specific activity: 285000 µmol/min/mg (reverse reaction of bicarbonate dehydration at 4°C in a MES/KOH pH 6.3 buffer) [Mesorhizobium loti]; 1914000 µmol/min/mg (forward reaction of CO2 dehydration at 4°C in a HEPES/NaOH, pH 7.5) [Mesorhizobium loti]
Expression: up-regulated (gene expression is induced by increased medium pH) [Mesorhizobium loti]
Molecular weight: 25000 Da (SDS-PAGE) [Mesorhizobium loti]; 27200 Da (calculated from amino acid sequence) [Mesorhizobium loti]
Cloning: expressed in Escherichia coli [Mesorhizobium loti]
Purification: nickel affinity column chromatography [Mesorhizobium loti]
Names used: alpha-type carbonic anhydrase [Mesorhizobium loti]; CAA1 [Mesorhizobium loti]

Baranauskiene, L.; Hilvo, M.; Matuliene, J.; Golovenko, D.; Manakova, E.; Dudutiene, V.; Michailoviene, V.; Torresan, J.; Jachno, J.; Parkkila, S.; Maresca, A.; Supuran, C.T.; Grazulis, S.; Matulis, D. Inhibition and binding studies of carbonic anhydrase isozymes I, II and IX with benzimidazo[1,2-c][1,2,3]thiadiazole-7-sulphonamides (2010), J. Enzyme Inhib. Med. Chem., 25, 863-870.
Organisms: Homo sapiens
Protein: CA9 (Q16790) (isozyme CA IX)
Substrates and products: CO2 + H2O <=> H2CO3
Inhibitors (-): 1,1,1-trifluoromethanesulfonamide; 1,1-dimethyl-4-(7-sulfamoyl-4H-[1,2,3]thiadiazolo[3,4-a]benzimidazol-3-yl)piperazin-1-ium iodide; 3-(4-methylpiperazin-1-yl)-4H-[1,2,3]thiadiazolo[3,4-a]benzimidazole-7-sulfonamide; 3-(methylsulfanyl)-4H-[1,2,3]thiadiazolo[3,4-a]benzimidazole-7-sulfonamide; 3-(methylsulfonyl)-4H-[1,2,3]thiadiazolo[3,4-a]benzimidazole-7-sulfonamide; 3-(phenylsulfanyl)-4H-[1,2,3]thiadiazolo[3,4-a]benzimidazole-7-sulfonamide; 3-chloro-4H-[1,2,3]thiadiazolo[3,4-a]benzimidazole-7-sulfonamide; 3-morpholin-4-yl-4H-[1,2,3]thiadiazolo[3,4-a]benzimidazole-7-sulfonamide; 4H-[1,2,3]thiadiazolo[3,4-a]benzimidazole-7-sulfonamide; acetazolamide; methazolamide
Ki: 0.000009 mM for 3-morpholin-4-yl-4H-[1,2,3]thiadiazolo[3,4-a]benzimidazole-7-sulfonamide (isoform CA II, in 10 mM HEPES (pH 7.5), 0.1 M Na2SO4); 0.000033 mM for 3-chloro-4H-[1,2,3]thiadiazolo[3,4-a]benzimidazole-7-sulfonamide (isoform CA II, in 10 mM HEPES (pH 7.5), 0.1 M Na2SO4); 0.000057 mM for 3-(methylsulfanyl)-4H-[1,2,3]thiadiazolo[3,4-a]benzimidazole-7-sulfonamide (isoform CA II, in 10 mM HEPES (pH 7.5), 0.1 M Na2SO4); 0.00015 mM for 3-(methylsulfanyl)-4H-[1,2,3]thiadiazolo[3,4-a]benzimidazole-7-sulfonamide (isoform CA I, in 10 mM HEPES (pH 7.5), 0.1 M Na2SO4); 0.00021 mM for 3-morpholin-4-yl-4H-[1,2,3]thiadiazolo[3,4-a]benzimidazole-7-sulfonamide (isoform CA I, in 10 mM HEPES (pH 7.5), 0.1 M Na2SO4); 0.00021 mM for 3-morpholin-4-yl-4H-[1,2,3]thiadiazolo[3,4-a]benzimidazole-7-sulfonamide (isoform CA IX, in 10 mM HEPES (pH 7.5), 0.1 M Na2SO4); 0.00046 mM for 4H-[1,2,3]thiadiazolo[3,4-a]benzimidazole-7-sulfonamide (isoform CA II, in 10 mM HEPES (pH 7.5), 0.1 M Na2SO4); 0.00051 mM for 3-(methylsulfanyl)-4H-[1,2,3]thiadiazolo[3,4-a]benzimidazole-7-sulfonamide (isoform CA IX, in 10 mM HEPES (pH 7.5), 0.1 M Na2SO4); 0.00066 mM for 3-chloro-4H-[1,2,3]thiadiazolo[3,4-a]benzimidazole-7-sulfonamide (isoform CA I, in 10 mM HEPES (pH 7.5), 0.1 M Na2SO4); 0.00072 mM for 4H-[1,2,3]thiadiazolo[3,4-a]benzimidazole-7-sulfonamide (isoform CA IX, in 10 mM HEPES (pH 7.5), 0.1 M Na2SO4); 0.001 mM for 3-chloro-4H-[1,2,3]thiadiazolo[3,4-a]benzimidazole-7-sulfonamide (isoform CA IX, in 10 mM HEPES (pH 7.5), 0.1 M Na2SO4); 0.0021 mM for 4H-[1,2,3]thiadiazolo[3,4-a]benzimidazole-7-sulfonamide (isoform CA I, in 10 mM HEPES (pH 7.5), 0.1 M Na2SO4)
Thermal stability: 55-60 °C (the melting temperature is around 55°C without the addition of ligand, and shifts to 60°C or higher when the added ligand binds and stabilizes the protein)
Crystal structure: isoform CA II, sitting drop vapor diffusion method, using 0.1 M sodium bicine, 0.2 M ammonium sulfate and 2 M sodium malonate
Cloning: expressed in Escherichia coli BL21(DE3) cells using the baculovirus-insect cell expression system
Purification: Sepharose-IDA-Ni+2 column chromatography, S-Sepharose column chromatography, gel filtration
Names used: CA I (isozyme); CA II (isozyme); CA IX (isozyme); carbonic anhydrase